KCNIP1 (Kv channel interacting protein 1)
Signalling relations curated in SPIKE. Organism: Homo sapiens.

- Interacts with: KCND2 [PMID 15358149]; EIF6 [PMID 15358149]